Maintenance in Caenorhabditis elegans
Subsystem of Yilmaz2016 - Genome scale metabolic model - Caenorhabditis elegans (iCEL1273) (BioModels MODEL1604210000), a genome-scale metabolic model of Caenorhabditis elegans. It holds 1 reaction.

1. maintenance atp
   ATP + H2O → ADP + H+ + Phosphate  (cytosol)